Organism: Homo sapiens
Source: Lambert2018, binding domain

Members (49):
- FOXA1, FOXA2, FOXA3, FOXB1, FOXB2, FOXC1, FOXC2, FOXD1, FOXD2, FOXD3, FOXD4, FOXD4L1, FOXD4L3, FOXD4L4, FOXD4L5, FOXD4L6, FOXE1, FOXE3, FOXF1, FOXF2, FOXG1, FOXH1, FOXI1, FOXI2, FOXI3, FOXJ1, FOXJ2, FOXJ3, FOXK1, FOXK2, FOXL1, FOXL2, FOXM1, FOXN1, FOXN2, FOXN3, FOXN4, FOXO1, FOXO3, FOXO4, FOXO6, FOXP1, FOXP2, FOXP3, FOXP4, FOXQ1, FOXR1, FOXR2, FOXS1

Category: Forkhead